Hippo signaling pathway
Organism: Homo sapiens
Source: CPAD, pathway

Members (9):
1. CUL4A, DLG5, IKBKE, LAMTOR5, PDE5A, PRKG1, RASSF1, TCEAL9, YAP1